Pathway figure: Invisible hand: regulation of RHO GTPases by RHOGDIs
Paper: The invisible hand: regulation of RHO GTPases by RHOGDIs. Rafael Garcia-Mata, et al. Nat Rev Mol Cell Biol. ;12(8):493-504. PMC3260518, F1
Candidate Homo sapiens genes, from OCR of the figure and alias matching: RHO, SMURF1, CDC42, RCE1, ICMT

Caption: (a) Newly synthesized RHO family GTPases are geranylgeranylated and then post-translationally modified by the protease Ras-converting enzyme 1 (RCE1) and by isoprenylcysteine carboxyl methyltransferase (ICMT) at the cytoplasmic face of the endoplasmic reticulum (ER). (b) After geranylgeranylation, RHO proteins associate with RHO specific guanine nucleotide dissociation inhibitors (RHOGDIs), which sequester them in the cytosol and protect them from degradation. (c) Free prenylated cytosolic RHO GTPases are unstable and are rapidly degraded by the proteasome. (d) Several RHO GTPases can associate with RHOGDI and compete for its binding. Overexpression of a GTPase can displace the endogenous RHO proteins from RHOGDI targeting them for degradation. (e) The rate of cycling of the RHOGDI -RHO GTPase complex between the cytosol and the membrane can be regulated by post-translational modifications on both the RHO GTPases and the RHOGDI, which modulate the affinity of the interaction. A slower pathway for recycling RHO proteins through vesicle trafficking has also been postulated. (f) Once at the membrane, the RHO GTPases can be activated by guanine nucleotide exchange factors (GEFs) and bind to downstream effectors. Following inactivation by GTPase-activating proteins (GAPs), RHO GTPases are extracted from the membrane by RHOGDI. (g) Active RHOA can also be targeted for degradation by the ubiquitin ligase SMAD ubiquitylation regulatory factor 1 (Smurf1). GGTase, geranylgeranyl transferase.
